Operon: ratA-yfjF
Species: Escherichia coli K-12 MG1655
Database: RegulonDB 14.5
Location: 2754008-2754764, reverse strand
Promoter sequences: the transcription start is the capital letter

Genes in order:
1. ratA (b2619): ribosome association toxin RatA
2. yfjF (b2618): putative component of the Rsx system

Transcription units:
- ratA, yfjF. Weak evidence.
